A KEGG ortholog group

## Pathways
Choline metabolism in cancer (map05231)

## Functional classification
KEGG Orthology (KO) > Brite Hierarchies > Protein families: signaling and cellular processes > Transporters
Transporters > Solute carrier family (SLC) > SLC22: Organic cation/anion/zwitterion transporter
Transporters > Major facilitator superfamily (MFS) > Organic acid transporters > Organic cation transporter (OCT) family

The ortholog described above: MFS transporter, OCT family, solute carrier family 22 (organic cation transporter), member 3
KEGG ortholog K08200
Symbol: SLC22A3, OCT3

## Genes in model organisms
Homo sapiens (human): SLC22A3
Mus musculus (house mouse): Slc22a3
Rattus norvegicus (rat): Slc22a3
Danio rerio (zebrafish): slc22a3

## Cross-references
GO: 0015101
TC: 2.A.1.19.6

## References
Grundemann D et al. Molecular identification of the corticosterone-sensitive extraneuronal catecholamine transporter. Nat Neurosci 1:349-51 (1998) doi:10.1038/1557
Klaassen CD and Aleksunes LM. Xenobiotic, bile acid, and cholesterol transporters: function and regulation. Pharmacol Rev 62:1-96 (2010) doi:10.1124/pr.109.002014
